Asbestos, Crocidolite (part 3 of 3)
Homo sapiens, Comparative Toxicogenomics Database, MeSH D017638

- [Asbestos, Crocidolite co-treated with Buthionine Sulfoximine] results in increased cellular response to DNA damage stimulus, in Lung, Cell Line, Tumor (PMID 11815240)
- Asbestos, Crocidolite results in increased cellular response to DNA damage stimulus, in Lung, Fibroblasts, Cells, Cultured (PMID 15006637)
- Asbestos, Crocidolite results in increased cellular response to DNA damage stimulus, in Lung, Cell Line, Tumor (PMID 11815240, 15006637)
- Asbestos, Crocidolite results in increased cellular response to DNA damage stimulus, in Epithelium, Cell Line, Transformed (PMID 11815240)
- Asbestos, Crocidolite results in increased cellular response to DNA damage stimulus, in A549 Cells (PMID 8579364)
- Asbestos, Crocidolite results in increased cellular response to DNA damage stimulus, in Bronchi, Epithelial Cells, Cell Line (PMID 29626692)
- [Asbestos, Crocidolite results in increased cellular response to DNA damage stimulus] which results in increased abundance of 8-Hydroxy-2'-Deoxyguanosine, in A549 Cells (PMID 8579364)
- [Buthionine Sulfoximine co-treated with Asbestos, Crocidolite] results in increased cellular response to DNA damage stimulus, in Epithelium, Cell Line, Transformed (PMID 11815240)
- Deferoxamine inhibits the reaction [[Asbestos, Crocidolite results in increased cellular response to DNA damage stimulus] which results in increased abundance of 8-Hydroxy-2'-Deoxyguanosine], in A549 Cells (PMID 8579364)
- pimagedine inhibits the reaction [[Asbestos, Crocidolite results in increased cellular response to DNA damage stimulus] which results in increased abundance of 8-Hydroxy-2'-Deoxyguanosine], in A549 Cells (PMID 8579364)
- Asbestos, Crocidolite affects cellular sodium ion homeostasis, in THP-1 Cells, Macrophages (PMID 34953976)
- Asbestos, Crocidolite affects deoxyguanosine metabolic process, in Epithelial Cells, Cell Line (PMID 9111221)
- [Asbestos, Crocidolite affects deoxyguanosine metabolic process] which results in decreased abundance of 8-Hydroxy-2'-Deoxyguanosine, in Epithelial Cells, Cell Line (PMID 9111221)
- Asbestos, Crocidolite results in increased detection of oxidative stress, in Lung, Cell Line, Transformed (PMID 16908449)
- CAT protein inhibits the reaction [Asbestos, Crocidolite results in increased detection of oxidative stress], in Lung, Cell Line, Transformed (PMID 16908449)
- SOD1 protein inhibits the reaction [Asbestos, Crocidolite results in increased detection of oxidative stress], in Lung, Cell Line, Transformed (PMID 16908449)
- Asbestos, Crocidolite results in increased DNA biosynthetic process, in Epithelium, Tumor Cells, Cultured (PMID 17322126)
- Mevalonic Acid inhibits the reaction [Asbestos, Crocidolite results in increased DNA biosynthetic process], in Epithelium, Tumor Cells, Cultured (PMID 17322126)
- [Asbestos, Crocidolite results in increased positive regulation of angiogenesis] which results in increased endothelial tube morphogenesis, in Human Umbilical Vein Endothelial Cells (PMID 23634900)
- Asbestos, Crocidolite results in increased fibroblast activation, in Peritoneum, Cell Line, Transformed (PMID 28056339)
- Asbestos, Crocidolite results in increased fibroblast activation, in Peritoneum, Epithelium, Cells, Cultured (PMID 28056339)
- Asbestos, Crocidolite results in increased fibroblast activation, in Pleura, Cells, Cultured (PMID 28056339)
- IL1RN protein affects the reaction [Asbestos, Crocidolite results in increased fibroblast activation], in Pleura, Cells, Cultured (PMID 28056339)
- Asbestos, Crocidolite results in increased glucose import, in Bronchi, Epithelial Cells, Cell Line, Transformed (PMID 32006662)
- [Asbestos, Crocidolite results in increased glucose import] which results in increased import of 2-(N-(7-nitrobenz-2-oxa-1,3-diazol-4-yl)amino)-2-deoxyglucose, in Bronchi, Epithelial Cells, Cell Line, Transformed (PMID 32006662)
- Asbestos, Crocidolite affects glutathione metabolic process, in A549 Cells, Intracellular Space (PMID 9826428)
- [Asbestos, Crocidolite affects glutathione metabolic process] which results in decreased abundance of Glutathione, in A549 Cells, Intracellular Space (PMID 9826428)
- Asbestos, Crocidolite results in increased hydrogen peroxide biosynthetic process, in Epithelial Cells (PMID 19783790)
- Asbestos, Crocidolite results in increased hydrogen peroxide biosynthetic process, in Lung, Cell Line, Tumor (PMID 19783790)
- Asbestos, Crocidolite results in increased hypermethylation of CpG island, in Bronchi, Epithelial Cells, Cell Line (PMID 29626692)
- Asbestos, Crocidolite results in increased hypomethylation of CpG island, in Bronchi, Epithelial Cells, Cell Line (PMID 29626692)
- Asbestos, Crocidolite results in increased lactate dehydrogenase activity, in THP-1 Cells, Macrophages, Extracellular Fluid (PMID 34953976)
- Asbestos, Crocidolite affects lactate metabolic process, in Bronchi, Epithelial Cells, Cell Line, Transformed (PMID 32006662)
- [Asbestos, Crocidolite affects lactate metabolic process] which results in increased abundance of Lactic Acid, in Bronchi, Epithelial Cells, Cell Line, Transformed (PMID 32006662)
- Rotenone promotes the reaction [[Asbestos, Crocidolite affects lactate metabolic process] which results in increased abundance of Lactic Acid], in Bronchi, Epithelial Cells, Cell Line, Transformed (PMID 32006662)
- Asbestos, Crocidolite results in increased lipid oxidation, in Epithelial Cells, Cells, Cultured (PMID 21257924)
- Asbestos, Crocidolite results in increased lipid oxidation, in Pleura, Epithelial Cells, Cell Line, Tumor (PMID 21257924)
- [Asbestos, Crocidolite results in increased lipid oxidation] which results in increased abundance of 8-epi-prostaglandin F2alpha, in Epithelial Cells, Cells, Cultured (PMID 21257924)
- [Asbestos, Crocidolite results in increased lipid oxidation] which results in increased abundance of 8-epi-prostaglandin F2alpha, in Pleura, Epithelial Cells, Cell Line, Tumor (PMID 21257924)
- manganese protoporphyrin inhibits the reaction [Asbestos, Crocidolite results in increased lipid oxidation], in Epithelial Cells, Cells, Cultured (PMID 21257924)
- manganese protoporphyrin inhibits the reaction [Asbestos, Crocidolite results in increased lipid oxidation], in Pleura, Epithelial Cells, Cell Line, Tumor (PMID 21257924)
- manganese protoporphyrin inhibits the reaction [[Asbestos, Crocidolite results in increased lipid oxidation] which results in increased abundance of 8-epi-prostaglandin F2alpha], in Epithelial Cells, Cells, Cultured (PMID 21257924)
- manganese protoporphyrin inhibits the reaction [[Asbestos, Crocidolite results in increased lipid oxidation] which results in increased abundance of 8-epi-prostaglandin F2alpha], in Pleura, Epithelial Cells, Cell Line, Tumor (PMID 21257924)
- tempol inhibits the reaction [Asbestos, Crocidolite results in increased lipid oxidation], in Epithelial Cells, Cells, Cultured (PMID 21257924)
- tempol inhibits the reaction [Asbestos, Crocidolite results in increased lipid oxidation], in Pleura, Epithelial Cells, Cell Line, Tumor (PMID 21257924)
- tempol inhibits the reaction [[Asbestos, Crocidolite results in increased lipid oxidation] which results in increased abundance of 8-epi-prostaglandin F2alpha], in Epithelial Cells, Cells, Cultured (PMID 21257924)
- tempol inhibits the reaction [[Asbestos, Crocidolite results in increased lipid oxidation] which results in increased abundance of 8-epi-prostaglandin F2alpha], in Pleura, Epithelial Cells, Cell Line, Tumor (PMID 21257924)
- Asbestos, Crocidolite results in increased negative regulation of Rho-dependent protein serine/threonine kinase activity, in Epithelial Cells, Cells, Cultured (PMID 21257924)
- Asbestos, Crocidolite results in increased negative regulation of Rho-dependent protein serine/threonine kinase activity, in Pleura, Epithelial Cells, Cell Line, Tumor (PMID 21257924)
- tempol inhibits the reaction [Asbestos, Crocidolite results in increased negative regulation of Rho-dependent protein serine/threonine kinase activity], in Epithelial Cells, Cells, Cultured (PMID 21257924)
- tempol inhibits the reaction [Asbestos, Crocidolite results in increased negative regulation of Rho-dependent protein serine/threonine kinase activity], in Pleura, Epithelial Cells, Cell Line, Tumor (PMID 21257924)
- Asbestos, Crocidolite results in increased nitric oxide biosynthetic process, in Lung, Cell Line, Tumor (PMID 11978496)
- Asbestos, Crocidolite affects nitric oxide metabolic process, in A549 Cells (PMID 9826428)
- Asbestos, Crocidolite affects nitric oxide metabolic process, in A549 Cells, Intracellular Space (PMID 8579364)
- [Asbestos, Crocidolite affects nitric oxide metabolic process] which results in increased abundance of Nitric Oxide, in A549 Cells (PMID 9826428)
- [Asbestos, Crocidolite affects nitric oxide metabolic process] which results in increased abundance of Nitrites, in A549 Cells, Intracellular Space (PMID 8579364)
- Asbestos, Crocidolite promotes the reaction [[IL1B protein affects nitric oxide metabolic process] which results in increased abundance of Nitric Oxide], in Pleura, Epithelium, Cells, Cultured (PMID 9698594)
- Cytochalasin B inhibits the reaction [Asbestos, Crocidolite promotes the reaction [[IL1B protein affects nitric oxide metabolic process] which results in increased abundance of Nitric Oxide]], in Pleura, Epithelium, Cells, Cultured (PMID 9698594)
- Deferoxamine inhibits the reaction [[Asbestos, Crocidolite affects nitric oxide metabolic process] which results in increased abundance of Nitrites], in A549 Cells, Intracellular Space (PMID 8579364)
- pimagedine inhibits the reaction [[Asbestos, Crocidolite affects nitric oxide metabolic process] which results in increased abundance of Nitrites], in A549 Cells, Intracellular Space (PMID 8579364)
- pimagedine inhibits the reaction [Asbestos, Crocidolite promotes the reaction [[IL1B protein affects nitric oxide metabolic process] which results in increased abundance of Nitric Oxide]], in Pleura, Epithelium, Cells, Cultured (PMID 9698594)
- Asbestos, Crocidolite results in increased nitric-oxide synthase activity, in Epithelium, Tumor Cells, Cultured (PMID 17322126)
- Mevalonic Acid inhibits the reaction [Asbestos, Crocidolite results in increased nitric-oxide synthase activity], in Epithelium, Tumor Cells, Cultured (PMID 17322126)
- Asbestos, Crocidolite results in increased nitrite transport, in Epithelium, Tumor Cells, Cultured (PMID 17322126)
- Mevalonic Acid inhibits the reaction [Asbestos, Crocidolite results in increased nitrite transport], in Epithelium, Tumor Cells, Cultured (PMID 17322126)
- Asbestos, Crocidolite results in increased nucleic acid phosphodiester bond hydrolysis, in Lung, Cell Line, Tumor (PMID 19783790)
- Asbestos, Crocidolite results in increased nucleic acid phosphodiester bond hydrolysis, in Epithelial Cells (PMID 19783790)
- Asbestos, Crocidolite results in decreased pentose-phosphate shunt, in Lung, Cell Line, Tumor (PMID 11978496)
- Asbestos, Crocidolite results in decreased peptidyl-threonine phosphorylation, in Lung, Cell Line, Tumor (PMID 17191120)
- Asbestos, Crocidolite results in decreased peptidyl-tyrosine phosphorylation, in Lung, Cell Line, Tumor (PMID 17191120)
- Asbestos, Crocidolite inhibits the reaction [Asbestos, Crocidolite results in increased phosphatidylserine exposure on apoptotic cell surface], in T-Lymphocytes, Cell Line, Tumor (PMID 22608188)
- Asbestos, Crocidolite results in increased phosphatidylserine exposure on apoptotic cell surface, in T-Lymphocytes, Cell Line, Tumor (PMID 22608188)
- 2-(2-amino-3-methoxyphenyl)-4H-1-benzopyran-4-one inhibits the reaction [Asbestos, Crocidolite results in increased positive regulation of actin cytoskeleton reorganization], in Pulmonary Alveoli, Epithelial Cells, Cell Line, Tumor (PMID 22573546)
- Asbestos, Crocidolite results in increased positive regulation of actin cytoskeleton reorganization, in Pulmonary Alveoli, Epithelial Cells, Cell Line, Tumor (PMID 22573546)
- Asbestos, Crocidolite results in increased positive regulation of angiogenesis, in Bronchioles, Epithelial Cells, Cell Line (PMID 23634900)
- Asbestos, Crocidolite inhibits the reaction [Asbestos, Crocidolite results in increased positive regulation of apoptotic DNA fragmentation], in T-Lymphocytes, Cell Line, Tumor (PMID 22608188)
- Asbestos, Crocidolite results in increased positive regulation of apoptotic DNA fragmentation, in T-Lymphocytes, Cell Line, Tumor (PMID 22608188)
- Asbestos, Crocidolite results in increased positive regulation of apoptotic process, in Peritoneum, Epithelial Cells, Cell Line (PMID 24885895)
- Asbestos, Crocidolite results in increased positive regulation of apoptotic process, in THP-1 Cells, Human Umbilical Vein Endothelial Cells (PMID 38605572)
- Asbestos, Crocidolite results in increased positive regulation of canonical Wnt signaling pathway, in Epithelial Cells, Cells, Cultured (PMID 24160326)
- [Asbestos, Crocidolite results in increased positive regulation of canonical Wnt signaling pathway] which affects the localization of CTNNB1 protein, in Epithelial Cells, Cells, Cultured (PMID 24160326)
- TNF protein promotes the reaction [Asbestos, Crocidolite results in increased positive regulation of canonical Wnt signaling pathway], in Epithelial Cells, Cells, Cultured (PMID 24160326)
- TNF protein promotes the reaction [[Asbestos, Crocidolite results in increased positive regulation of canonical Wnt signaling pathway] which affects the localization of CTNNB1 protein], in Epithelial Cells, Cells, Cultured (PMID 24160326)
- Asbestos, Crocidolite results in increased positive regulation of cell death, in Monocytes, Cell Line (PMID 24760326)
- Asbestos, Crocidolite results in increased positive regulation of cell death, in Peritoneal Cavity, Epithelial Cells, Cells, Cultured (PMID 25757056)
- Asbestos, Crocidolite results in increased positive regulation of cell death, in Epithelial Cells, Cells, Cultured (PMID 21257924, 24160326)
- Asbestos, Crocidolite results in increased positive regulation of cell death, in Peritoneum, Epithelial Cells, Cell Line (PMID 21454801, 23937860)
- Asbestos, Crocidolite results in increased positive regulation of cell death, in Pleura, Epithelial Cells, Cell Line (PMID 21454801)
- Asbestos, Crocidolite results in increased positive regulation of cell death, in Pleura, Epithelial Cells, Cell Line, Tumor (PMID 21257924)
- manganese protoporphyrin inhibits the reaction [Asbestos, Crocidolite results in increased positive regulation of cell death], in Epithelial Cells, Cells, Cultured (PMID 21257924)
- manganese protoporphyrin inhibits the reaction [Asbestos, Crocidolite results in increased positive regulation of cell death], in Pleura, Epithelial Cells, Cell Line, Tumor (PMID 21257924)
- MAPK1 mRNA inhibits the reaction [Asbestos, Crocidolite results in increased positive regulation of cell death], in Pleura, Epithelial Cells, Cell Line (PMID 21454801)
- MAPK1 mRNA inhibits the reaction [Asbestos, Crocidolite results in increased positive regulation of cell death], in Peritoneum, Epithelial Cells, Cell Line (PMID 21454801)
- MAPK3 mRNA inhibits the reaction [Asbestos, Crocidolite results in increased positive regulation of cell death], in Pleura, Epithelial Cells, Cell Line (PMID 21454801)
- MAPK3 mRNA inhibits the reaction [Asbestos, Crocidolite results in increased positive regulation of cell death], in Peritoneum, Epithelial Cells, Cell Line (PMID 21454801)
- tempol inhibits the reaction [Asbestos, Crocidolite results in increased positive regulation of cell death], in Epithelial Cells, Cells, Cultured (PMID 21257924)
- tempol inhibits the reaction [Asbestos, Crocidolite results in increased positive regulation of cell death], in Pleura, Epithelial Cells, Cell Line, Tumor (PMID 21257924)
- TNF protein inhibits the reaction [Asbestos, Crocidolite results in increased positive regulation of cell death], in Epithelial Cells, Cells, Cultured (PMID 24160326)
- Y 27632 inhibits the reaction [Asbestos, Crocidolite results in increased positive regulation of cell death], in Monocytes, Cell Line (PMID 24760326)
- Asbestos, Crocidolite results in decreased positive regulation of cell population proliferation, in T-Lymphocytes, Cell Line, Tumor (PMID 22608188)
- Asbestos, Crocidolite results in decreased positive regulation of cell population proliferation, in Pulmonary Alveoli, Epithelial Cells, Cell Line, Tumor (PMID 22578742)
- Asbestos, Crocidolite results in increased positive regulation of cell population proliferation, in Bronchioles, Epithelial Cells, Cell Line (PMID 23634900)
- RTKI cpd inhibits the reaction [Asbestos, Crocidolite results in increased positive regulation of ERK1 and ERK2 cascade], in Pleura, Epithelial Cells, Cell Line (PMID 21454801)
- RTKI cpd inhibits the reaction [Asbestos, Crocidolite results in increased positive regulation of ERK1 and ERK2 cascade], in Peritoneum, Epithelial Cells, Cell Line (PMID 21454801)
- Asbestos, Crocidolite results in increased positive regulation of macrophage activation, in Macrophages (PMID 31388672)
- Asbestos, Crocidolite results in increased positive regulation of NLRP3 inflammasome complex assembly, in Peritoneum, Epithelial Cells, Cell Line (PMID 23937860)
- Asbestos, Crocidolite results in increased positive regulation of NLRP3 inflammasome complex assembly, in Pleura, Epithelial Cells, Cells, Cultured (PMID 23937860)
- Asbestos, Crocidolite results in increased positive regulation of reactive oxygen species biosynthetic process, in Peritoneum, Epithelial Cells, Cell Line (PMID 24885895)
- Asbestos, Crocidolite results in increased positive regulation of reactive oxygen species biosynthetic process, in T-Lymphocytes, Cell Line, Tumor (PMID 22608188)
- Asbestos, Crocidolite results in increased positive regulation of reactive oxygen species biosynthetic process, in Epithelial Cells, Cells, Cultured (PMID 21257924)
- Asbestos, Crocidolite results in increased positive regulation of reactive oxygen species biosynthetic process, in Pleura, Epithelial Cells, Cell Line, Tumor (PMID 21257924)
- Asbestos, Crocidolite results in increased positive regulation of reactive oxygen species biosynthetic process, in THP-1 Cells, Human Umbilical Vein Endothelial Cells (PMID 38605572)
- [Asbestos, Crocidolite results in increased positive regulation of reactive oxygen species biosynthetic process] which results in decreased activity of HMGCR protein, in Epithelial Cells, Cells, Cultured (PMID 21257924)
- [Asbestos, Crocidolite results in increased positive regulation of reactive oxygen species biosynthetic process] which results in decreased activity of HMGCR protein, in Pleura, Epithelial Cells, Cell Line, Tumor (PMID 21257924)
- TXN mRNA inhibits the reaction [Asbestos, Crocidolite results in increased positive regulation of reactive oxygen species biosynthetic process], in Peritoneum, Epithelial Cells, Cell Line (PMID 24885895)
- Asbestos, Crocidolite results in increased positive regulation of release of cytochrome c from mitochondria, in T-Lymphocytes, Cell Line, Tumor (PMID 22608188)
- Asbestos, Crocidolite results in decreased positive regulation of Rho protein signal transduction, in Epithelial Cells, Cells, Cultured (PMID 21257924)
- Asbestos, Crocidolite results in decreased positive regulation of Rho protein signal transduction, in Pleura, Epithelial Cells, Cell Line, Tumor (PMID 21257924)
- manganese protoporphyrin inhibits the reaction [Asbestos, Crocidolite results in decreased positive regulation of Rho protein signal transduction], in Epithelial Cells, Cells, Cultured (PMID 21257924)
- manganese protoporphyrin inhibits the reaction [Asbestos, Crocidolite results in decreased positive regulation of Rho protein signal transduction], in Pleura, Epithelial Cells, Cell Line, Tumor (PMID 21257924)
- tempol inhibits the reaction [Asbestos, Crocidolite results in decreased positive regulation of Rho protein signal transduction], in Epithelial Cells, Cells, Cultured (PMID 21257924)
- tempol inhibits the reaction [Asbestos, Crocidolite results in decreased positive regulation of Rho protein signal transduction], in Pleura, Epithelial Cells, Cell Line, Tumor (PMID 21257924)
- Asbestos, Crocidolite results in increased positive regulation of superoxide anion generation, in Macrophages (PMID 31388672)
- [GGT1 protein results in increased metabolism of Glutathione] promotes the reaction [Asbestos, Crocidolite results in increased positive regulation of superoxide anion generation] (PMID 31388672)
- Asbestos, Crocidolite results in increased pyroptosis, in Peritoneum, Epithelial Cells, Cell Line (PMID 24885895)
- tyrosyl-valyl-alanyl-aspartic acid fluoromethyl ketone analog inhibits the reaction [Asbestos, Crocidolite results in increased pyroptosis], in Peritoneum, Epithelial Cells, Cell Line (PMID 24885895)
- Asbestos, Crocidolite promotes the reaction [[IL1B protein affects reactive nitrogen species metabolic process] which results in increased abundance of Nitric Oxide], in Pleura, Epithelium, Cells, Cultured (PMID 9698594)
- Cytochalasin B inhibits the reaction [Asbestos, Crocidolite promotes the reaction [[IL1B protein affects reactive nitrogen species metabolic process] which results in increased abundance of Nitric Oxide]], in Pleura, Epithelium, Cells, Cultured (PMID 9698594)
- pimagedine inhibits the reaction [Asbestos, Crocidolite promotes the reaction [[IL1B protein affects reactive nitrogen species metabolic process] which results in increased abundance of Nitric Oxide]], in Pleura, Epithelium, Cells, Cultured (PMID 9698594)
- Asbestos, Crocidolite affects reactive oxygen species biosynthetic process, in Leukocytes (PMID 11896666)
- Asbestos, Crocidolite results in increased reactive oxygen species biosynthetic process, in Macrophages, Cell Line (PMID 18403674)
- Asbestos, Crocidolite results in increased reactive oxygen species biosynthetic process, in Lung, Fibroblasts, Cells, Cultured (PMID 15006637)
- Asbestos, Crocidolite results in increased reactive oxygen species biosynthetic process, in Lung, Cell Line, Tumor (PMID 15006637)
- Asbestos, Crocidolite affects reactive oxygen species metabolic process, in A549 Cells (PMID 32123850)
- Asbestos, Crocidolite affects reactive oxygen species metabolic process, in Pleural Cavity, Epithelium, Cell Line, Transformed (PMID 32123850)
- Asbestos, Crocidolite affects reactive oxygen species metabolic process, in THP-1 Cells, Macrophages (PMID 34953976)
- [Asbestos, Crocidolite affects reactive oxygen species metabolic process] which results in increased abundance of Reactive Oxygen Species, in A549 Cells (PMID 32123850)
- [Asbestos, Crocidolite affects reactive oxygen species metabolic process] which results in increased abundance of Reactive Oxygen Species, in Pleural Cavity, Epithelium, Cell Line, Transformed (PMID 32123850)
- [Asbestos, Crocidolite affects reactive oxygen species metabolic process] which results in increased abundance of Reactive Oxygen Species, in THP-1 Cells, Macrophages (PMID 34953976)
- Asbestos, Crocidolite results in increased reactive oxygen species metabolic process, in Placenta, Cell Line, Tumor, Intracellular Space (PMID 38301883)
- [Asbestos, Crocidolite results in increased reactive oxygen species metabolic process] which results in increased abundance of Reactive Oxygen Species, in Placenta, Cell Line, Tumor, Intracellular Space (PMID 38301883)
- clinoptilolite inhibits the reaction [[Asbestos, Crocidolite affects reactive oxygen species metabolic process] which results in increased abundance of Reactive Oxygen Species], in A549 Cells (PMID 32123850)
- clinoptilolite inhibits the reaction [[Asbestos, Crocidolite affects reactive oxygen species metabolic process] which results in increased abundance of Reactive Oxygen Species], in Pleural Cavity, Epithelium, Cell Line, Transformed (PMID 32123850)
- mordenite inhibits the reaction [[Asbestos, Crocidolite affects reactive oxygen species metabolic process] which results in increased abundance of Reactive Oxygen Species], in A549 Cells (PMID 32123850)
- mordenite inhibits the reaction [[Asbestos, Crocidolite affects reactive oxygen species metabolic process] which results in increased abundance of Reactive Oxygen Species], in Pleural Cavity, Epithelium, Cell Line, Transformed (PMID 32123850)
- Asbestos, Crocidolite results in decreased Rho-dependent protein serine/threonine kinase activity, in Epithelium, Tumor Cells, Cultured (PMID 17322126)
- Mevalonic Acid inhibits the reaction [Asbestos, Crocidolite results in decreased Rho-dependent protein serine/threonine kinase activity], in Epithelium, Tumor Cells, Cultured (PMID 17322126)
- Asbestos, Crocidolite results in increased superoxide anion generation, in Epithelial Cells (PMID 19783790)
- Asbestos, Crocidolite results in increased superoxide anion generation, in Lung, Cell Line, Tumor (PMID 19783790)
